Meclizine
Homo sapiens, Comparative Toxicogenomics Database, MeSH D008468

Meclizine affects the expression of protein:
- CLU, GAL, GAP43, RET, TIMP1 (PMID 12388792)

Meclizine results in increased expression of mRNA:
- ABCC3, SLCO2B1 (PMID 34217791)
- CYP3A4 (PMID 26239802)

Meclizine results in decreased activity of protein:
- CYP3A4 (PMID 26239802)

Meclizine results in increased activity of protein alternative form:
- NR1I3 (PMID 21778469)

Interactions in context:
- Meclizine promotes the reaction [Ethanol results in increased expression of ABCC3 mRNA] (PMID 34217791)
- Meclizine inhibits the reaction [[Phenobarbital results in increased activity of NR1I3 protein] which results in increased expression of CYP1A2 mRNA] (PMID 15272053)
- Meclizine inhibits the reaction [[Phenobarbital results in increased activity of NR1I3 protein] which results in increased expression of CYP2B10 mRNA] (PMID 15272053)
- Meclizine inhibits the reaction [[Phenobarbital results in increased activity of NR1I3 protein] which results in increased expression of CYP3A11 mRNA] (PMID 15272053)
- [Meclizine results in decreased activity of CYP3A4 protein] which results in decreased chemical synthesis of 6 beta-hydroxytestosterone (PMID 26239802)
- [Meclizine results in decreased activity of CYP3A4 protein] which results in decreased hydroxylation of Testosterone (PMID 26239802)
- Meclizine inhibits the reaction [CYP3A5 protein results in increased chemical synthesis of 6 beta-hydroxytestosterone] (PMID 26239802)
- Meclizine inhibits the reaction [CYP3A5 protein results in increased hydroxylation of Testosterone] (PMID 26239802)
- Meclizine inhibits the reaction [GSTP1 protein results in increased metabolism of 1-chloro-2,4-dinitrobenzene-glutathione conjugate] (PMID 23769903)
- Meclizine inhibits the reaction [NR1I3 protein binds to NCOA1 protein] (PMID 15272053)
- Meclizine binds to and results in decreased activity of NR1I3 protein (PMID 15272053)
- Meclizine inhibits the reaction [6-(4-chlorophenyl)imidazo(2,1-b)(1,3)thiazole-5-carbaldehyde O-(3,4-dichlorobenzyl)oxime results in increased activity of NR1I3 protein] (PMID 15272053)
- Meclizine promotes the reaction [Ethanol results in increased expression of SLCO2B1 mRNA] (PMID 34217791)
